Pathway: L-valine biosynthesis
Organism: Shewanella baltica (strain OS155 / ATCC BAA-1091)

Class: Amino-acid biosynthesis

Sub-pathway: L-valine from pyruvate
Step 3 of 4: Dihydroxy-acid dehydratase, gene ilvD (Sbal_4029), UniProt A3D9T2, EC 4.2.1.9
  (2R)-2,3-dihydroxy-3-methylbutanoate => 3-methyl-2-oxobutanoate + H2O [RHEA:24809]
  (2R,3R)-2,3-dihydroxy-3-methylpentanoate => (S)-3-methyl-2-oxopentanoate + H2O [RHEA:27694]
  Cofactors: [2Fe-2S] cluster, Mg(2+)
  Function: Functions in the biosynthesis of branched-chain amino acids. Catalyzes the dehydration of (2R,3R)-2,3-dihydroxy-3-methylpentanoate (2,3-dihydroxy-3-methylvalerate) into 2-oxo-3-methylpentanoate (2-oxo-3-methylvalerate) and of (2R)-2,3-dihydroxy-3-methylbutanoate (2,3-dihydroxyisovalerate) into 2-oxo-3-methylbutanoate (2-oxoisovalerate), the penultimate precursor to L-isoleucine and L-valine, respectively.
  Evidence for the pathway: by sequence model
